Pathway figure: Interaction of the E-cadherin-catenin complex
Paper: E-cadherin: A potential biomarker of colorectal cancer prognosis. Niki Christou, et al. Oncol Lett. 2017 Jun;13(6):4571-4576. PMC5452924, F1
Automatic matches of the figure's words to Homo sapiens gene names (unchecked): SRC, CDH1, APC

Caption: Interaction of the E-cadherin-catenin complex. The cadherin adhesion system is linked to the actin-based cytoskeleton via catenins. The figure illustrates protein interactions between different catenin pools, E cadherin and p120-catenin (p120), regulating the dynamic assembly and disassembly of the cadherin-catenin complex and its function in signal transduction. β/PL, β-catenin or plakoglobin; α, α-catenin; P-Tyr, tyrosine phosphorylation; APC, adenomatosis polyposis coli-Wnt signaling pathway regulator.
